# liposarcoma
Organism: Homo sapiens
Source: DisGeNet, disease

Members (6):
- CDK4, CDK6, FASN, FRS2, NF1, YEATS4